Transcriptomic alteration-based identification of potential diseases and functions modulated upon leptin upregulation
Leptin Is Associated with Poor Clinical Outcomes and Promotes Clear Cell Renal Cell Carcinoma Progression. Wen-Lang Fan, et al. Biomolecules. 2021 Mar;11(3):431. PMC7999177, F2

Transcriptomic alteration-based identification of potential diseases and functions modulated upon leptin upregulation. A total of 20,530 gene expression data from each ccRCC patient were retrieved from The Cancer Genome Atlas TCGA. The differential gene signatures were obtained after comparing each gene in the high leptin group to each gene in the low leptin group. Gene targets were further filtered by the log2-transformed 1.5-fold change and p value (<0.05) for ingenuity pathway analysis (IPA) (938 gene targets). The putative regulatory network of the top diseases and functions is presented. E: e notation indicated “× 10n” of a value m × 10n.

Possible Homo sapiens genes, matched automatically to the figure's text: IL1A, CTSK, LEP, MMP3, MMP9, MMP13, IL6, CCL11, CXCL5, FGF7, LCN2, SAA1, PTGS2, MMP12, WNT5A
